RHEA:31619: dTDP-3-amino-3,6-dideoxy-alpha-D-galactopyranose transaminase

Enzyme classification: EC 2.6.1.90, dTDP-3-amino-3,6-dideoxy-alpha-D-galactopyranose transaminase
Equation: dTDP-3-amino-3,6-dideoxy-alpha-D-galactopyranose + 2-oxoglutarate = dTDP-3-dehydro-6-deoxy-alpha-D-galactose + L-glutamate
Participants:
- dTDP-3-amino-3,6-dideoxy-alpha-D-galactopyranose [dTDP-3-amino-3,6-dideoxy-α-D-galactopyranose(1−)]: CHEBI:63305; formula C16H26N3O14P2, charge -1; SMILES Cc1cn([C@H]2C[C@H](O)[C@@H](COP(=O)([O-])OP(=O)([O-])O[C@H]3O[C@H](C)[C@H](O)[C@H]([NH3+])[C@H]3O)O2)c(=O)[nH]c1=O
- 2-oxoglutarate [2-oxoglutarate(2−)]: CHEBI:16810; formula C5H4O5, charge -2; SMILES O=C([O-])CCC(=O)C(=O)[O-]
- dTDP-3-dehydro-6-deoxy-alpha-D-galactose [dTDP-3-dehydro-6-deoxy-α-D-galactose(2−)]: CHEBI:63303; formula C16H22N2O15P2, charge -2; SMILES Cc1cn([C@H]2C[C@H](O)[C@@H](COP(=O)([O-])OP(=O)([O-])O[C@H]3O[C@H](C)[C@H](O)C(=O)[C@H]3O)O2)c(=O)[nH]c1=O
- L-glutamate [L-glutamate(1−)]: CHEBI:29985; formula C5H8NO4, charge -1; SMILES [NH3+][C@@H](CCC(=O)[O-])C(=O)[O-]
Reaction SMILES (left to right): CC1=CN([C@H]2C[C@H](O)[C@@H](COP(=O)([O-])OP(=O)([O-])O[C@H]3O[C@H](C)[C@H](O)[C@H]([NH3+])[C@H]3O)O2)C(=O)NC1=O.O=C([O-])CCC(=O)C(=O)[O-]>>CC1=CN([C@H]2C[C@H](O)[C@@H](COP(=O)([O-])OP(=O)([O-])O[C@H]3O[C@H](C)[C@H](O)C(=O)[C@H]3O)O2)C(=O)NC1=O.[NH3+][C@@H](CCC(=O)[O-])C(=O)[O-]
Status: approved, chemically balanced.
Cross-references: KEGG R09824; MetaCyc RXN-12811

Enzymes curated in Swiss-Prot (2 proteins, 2 organisms):
- Aneurinibacillus thermoaerophilus: fdtB, dTDP-3-amino-3,6-dideoxy-alpha-D-galactopyranose transaminase (Q6T1W6; experimental; PMID:12740380)
- Streptomyces ravidus: ravAMT, dTDP-3-amino-3,6-dideoxy-alpha-D-galactopyranose transaminase (D1H0I5; physiological direction right-to-left; experimental; PMID:21264378)

Literature: PMID:12740380
